Schematic representation of protein identification by gel electrophoresis and mass spectrometry (MS)
Proteomics, pathway array and signaling network-based medicine in cancer. David Y Zhang, et al. Cell Div. 2009;4:20-20. PMC2780394, F1

Schematic representation of protein identification by gel electrophoresis and mass spectrometry (MS). The proteins in a sample are separated using a 2 dimensional gel electrophoresis. Each individual protein is extracted from gel and identified by MS.
